Organism: Afipia carboxidovorans (strain ATCC 49405 / DSM 1227 / KCTC 32145 / OM5) (Oligotropha carboxidovorans)

Member: D-alanine--D-alanine ligase, gene ddl (OCAR_5247), UniProt B6JB38, EC 6.3.2.4
  2 D-alanine + ATP = D-alanyl-D-alanine + ADP + phosphate + H(+) [RHEA:11224]
  Cofactors: Mg(2+), Mn(2+)
  Location: Cytoplasm
  Function: Cell wall formation.
  Evidence for the pathway: by sequence model
Member: Phospho-N-acetylmuramoyl-pentapeptide-transferase, gene mraY (OCAR_5239), UniProt B6JCF5, EC 2.7.8.13
  UDP-N-acetyl-alpha-D-muramoyl-L-alanyl-gamma-D-glutamyl-meso-2,6-diaminopimeloyl-D-alanyl-D-alanine + di-trans,octa-cis-undecaprenyl phosphate = di-trans,octa-cis-undecaprenyl diphospho-N-acetyl-alpha-D-muramoyl-L-alanyl-D-glutamyl-meso-2,6-diaminopimeloyl-D-alanyl-D-alanine + UMP [RHEA:28386]
  Cofactors: Mg(2+)
  Location: Cell inner membrane; Multi-pass membrane protein
  Evidence for the pathway: by sequence model
Member: UDP-N-acetylglucosamine 1-carboxyvinyltransferase, gene murA (OCAR_4728), UniProt B6JDF7, EC 2.5.1.7
  phosphoenolpyruvate + UDP-N-acetyl-alpha-D-glucosamine = UDP-N-acetyl-3-O-(1-carboxyvinyl)-alpha-D-glucosamine + phosphate [RHEA:18681]
  Location: Cytoplasm
  Evidence for the pathway: by sequence model

Pathway: peptidoglycan biosynthesis (cell wall biogenesis) in Afipia carboxidovorans (strain ATCC 49405 / DSM 1227 / KCTC 32145 / OM5) (Oligotropha carboxidovorans).
